Source: MetaCyc pathway diagram

Processes:
1. parathion + H2O => diethylthiophosphate + 4-nitrophenol + 2 H+
   catalysed by: Opd [plasma membrane] (needs or is activated by Zn2+ [plasma membrane]) (inhibited by dipicolinate [plasma membrane], EDTA [plasma membrane], o-phenanthroline [plasma membrane]); Opd [membrane] (needs or is activated by Cu2+ [membrane]) (inhibited by L-dithiothreitol [membrane])
2. diethylthiophosphate + H2O => hydrogen sulfide + diethylphosphate

This is the pathway parathion degradation

Identifier: PARATHION-DEGRADATION-PWY
